Relations of Homo sapiens PRMT9 in HumanCyc, through Pathway Commons
The pairs below are inferred automatically from reactions and complexes. Any citations are for those, not for the pair itself.

PRMT9 catalyses a step that follows the step catalysed by ADPRH [PMID 25737013]; KDM3A [PMID 16603237, 25737013, 27337104]; KDM5C [PMID 25737013, 27337104]; KDM6B [PMID 25737013, 27337104]; MAT1A [PMID 9175157, 25737013]; MAT2A [PMID 9175157, 25737013]; MAT2B [PMID 9175157, 25737013]; PARK7 [PMID 25416785, 25737013].
PRMT9 catalyses a step that precedes the step catalysed by AHCY [PMID 18769049, 25737013]; AHCYL1 [PMID 25737013]; AHCYL2 [PMID 25737013]; KDM3A [PMID 16603237, 25737013, 27337104]; KDM5C [PMID 25737013, 27337104].
PRMT9 controls consumption of S-adenosyl-L-methionine zwitterion [PMID 25737013].
PRMT9 controls production of S-adenosyl-L-homocysteine zwitterion [PMID 25737013].